Candidate Homo sapiens genes, from OCR of the figure and alias matching: SLC38A1, SLC1A5, GLS, GSR, SLC7A11, SLC3A2, GSS, GPX4, TXN, LPO, RLS3, KLHL27, TFRC, TF, FASN, HMOX1, LTF, ACSL3, POR, FTH1, FTL, ISCU, NFS1, CISD2, ACO1
Candidate Mus musculus genes, from OCR of the figure and alias matching: Slc38a1, Slc1a5, Gls, Gsr, Slc7a11, Slc3a2, Gss, Gpx4, Sh2, Lpo, H20, Acc, Ipp, Tfrc, Fasn, Hmox1, Ltf, Acsl3, Por, Fth1, Iscu, Nfs1, Cisd2, Aco1

Caption: Iron-dependent lipid peroxidation is the hallmark of ferroptosis. The cystine/glutamate transporter, consisting of the SLC3A2 and SLC7A11 (alias xCT) subunits, (collectively known as system xc−) imports cystine in exchange for glutamate. Glutamate is produced via glutaminase (GLS) -dependent glutaminolysis of glutamine. If not exported, glutamate can either be converted into α-ketoglutarate and enter the TCA cycle or participate to glutathione (GSH) synthesis via two sequential reactions catalyzed by glutamate–cysteine ligase (GCL) and glutathione synthetase (GSS). Glutathione peroxidase GPX4 uses GSH to buffer lipid peroxidation (LPO) and protect cells from ferroptosis. The oxidized glutathione (GSSG) is then reduced to GSH via glutathione–disulfide reductase (GSR) using NADPH as electron donor. GSH is a tripeptide antioxidant derived from glutamate, glycine and cysteine, which is turn produced by the reduction of cystine catalyzed by the thioredoxin reductase 1 (TXRD1). Along with the GPX4/GSH system, the TXRD/TXN and the peroxiredoxin (PRDX) systems can convert the phospholipid hydroperoxides (H2O2 LOOH) to alcohols and water (H2O LOH). The AIFM2 (FSP1)–CoQ10 can also counteract LPO and ferroptosis. Moreover, the mevalonate pathway, can indirectly inhibit ferroptosis giving rise to CoQ10 and producing the isopentenyl diphosphate (IPP) that is the precursor for the selenium (Se)-containing GPX4. Also, the GCH1–dihydrofolate reductase (DHFR) system protects lipid membranes from autoxidation catalyzing the biosynthesis of the tetrahydrobiopterin (BH4). Many proteins involved in iron transport, storage and metabolism are key determinants of ferroptosis execution: these include transferrin (TF), lactotranferrin (LTF), transferrin receptor (TFRC), solute carrier family 40 member 1 (SLC40A1), heme oxygenase (HMOX1) and ferritin components (FTH1 and FTL). Also, the mitochondrial proteins cysteine desulfurase (NFS1) and iron–sulfur cluster assembly (ISCU) can reduce the availability of iron by sequestering Fe2+ for the biosynthesis of iron–sulfur clusters (2Fe–2S). The iron-regulatory proteins CISD1, CISD2, ACO1 and FBXL5/IREB2 usually negatively regulate ferroptosis. However, under low 2Fe–2S, ACO1 and IREB2 can translationally regulate iron metabolism-related proteins (such as TFRC, SLC11A2, SLC40A1, FTH1 and FTL), thus facilitating ferroptosis. Lipid synthesis and metabolism also play a central role in ferroptosis, by regulating the availability of substrates for LPO. Acetyl- CoA carboxylase (ACC)/FASN axis mediates the synthesis of fatty acids (FA), mainly saturated (SFA) and monounsaturated (MUFA), which have low susceptibility to LPO. SFA/MUFA are conjugated to CoA by the long-chain fatty acid–CoA ligase 3 (ACSL3) prior to be incorporated into membrane phospholipids (PL) via the lysophosphatidylcholine acyltransferase 1 (LPCAT1). On the other hand, Long-chain fatty acid–CoA ligase 4 (ACSL4) and lysophosphatidylcholine acyltransferase 3 (LPCAT3) promote the incorporation of exogenous or lipophagy-derived polyunsaturated FA (PUFA) into PL forming PUFA-PL, which are susceptible to free radical oxidation mediated by lipoxygenases (ALOX) and cytochrome P450 oxidoreductases (POR). Phosholipase A2 (PLA2) can partially counteract this process by cutting out the oxidized FA chains of PUFA-PL. Compounds, proteins, treatments that induce and inhibit ferroptosis are depicted in blue and yellow, respectively, and are discussed in the main text of this review. BSO, buthionine sulfoximine; BCNU, 1,3-bis(2-chloroethyl)-1-nitrosourea; ETC, electron transport chain; GCH1, GTP cyclohydrolase 1; MTX, methotrexate; DFO, deferoxamine; IR, ionizing radiation; ICI, immune checkpoint inhibitor; NAC, N-acetyl cysteine.
Paper: Lipid Metabolism Regulates Oxidative Stress and Ferroptosis in RAS-Driven Cancers: A Perspective on Cancer Progression and Therapy. Caterina Bartolacci, et al. Front Mol Biosci. 2021;8:706650. PMC8415548, F5
Pathway figure: Lipid Metabolism Regulates Oxidative Stress and Ferroptosis in RAS-Driven Cancers: A Perspective on Cancer Progression and Therapy
